Organism: Saccharomyces cerevisiae S288C
EC: 4.4.1.1
Location: Cytoplasm
General function: Involved in pyridoxal phosphate binding
Specific function: L-cystathionine + H(2)O = L-cysteine + NH(3) + 2-oxobutanoate

## Reactions
water + L-Cystathionine => Ammonium + L-Cysteine + 2-Ketobutyric acid
L-Cysteine => Hydrogen sulfide + hydron + 2-aminoprop-2-enoate
Selenomethionine + water => methylselenol + Ammonia + 2-Ketobutyric acid
Se-Methylselenocysteine + water => methylselenol + Ammonia + Pyruvic acid
L-Cystathionine + water => L-Cysteine + Ammonium + 2-Ketobutyric acid

## Pathways
Cysteine Metabolism (PW002383); Nitrogen metabolism (PW002504); Selenocompound metabolism (PW002472); Sulfur metabolism (PW002483); Cysteine and methionine metabolism (ec00270); Glycine, serine and threonine metabolism (ec00260); Nitrogen metabolism (ec00910); Selenocompound metabolism (ec00450); Sulfur metabolism (ec00920)

## Metabolites
L-Cysteine; 2-Ketobutyric acid; Ammonia; Pyruvic acid; L-Cystathionine; Ammonium; Hydrogen sulfide; hydron; water; Selenomethionine; Se-Methylselenocysteine; 2-aminoprop-2-enoate; methylselenol

## Gene Ontology
Function: binding; cofactor binding; pyridoxal phosphate binding; catalytic activity
Process: cellular amino acid metabolic process; metabolic process; cellular metabolic process; cellular amino acid and derivative metabolic process

## References
PMID 1577698, PMID 8335636, PMID 8511966, PMID 8458570, PMID 7731988, PMID 8511969, PMID 14562106, PMID 15665377, PMID 18407956, PMID 12715888

Protein: Cystathionine gamma-lyase (CYS3, YAL012W, UniProt P31373); also called Gamma-cystathionase, Sulfur transfer protein 1